Organism: Bifidobacterium animalis subsp. lactis (strain AD011)

Sub-pathway: L-histidine from 5-phospho-alpha-D-ribose 1-diphosphate
Step 1 of 9: ATP phosphoribosyltransferase, gene hisG (BLA_1315), UniProt B8DUC3, EC 2.4.2.17
  1-(5-phospho-beta-D-ribosyl)-ATP + diphosphate = 5-phospho-alpha-D-ribose 1-diphosphate + ATP [RHEA:18473]
  Cofactors: Mg(2+)
  Regulation: Feedback inhibited by histidine.
  Location: Cytoplasm
  Evidence for the pathway: by sequence model
Step 2 of 9: Phosphoribosyl-ATP pyrophosphatase, gene hisE (BLA_1314), UniProt B8DUC2, EC 3.6.1.31
  1-(5-phospho-beta-D-ribosyl)-ATP + H2O = 1-(5-phospho-beta-D-ribosyl)-5'-AMP + diphosphate + H(+) [RHEA:22828]
  Location: Cytoplasm
  Evidence for the pathway: by sequence model
Step 4 of 9: 1-(5-phosphoribosyl)-5-[(5-phosphoribosylamino)methylideneamino] imidazole-4-carboxamide isomerase, gene hisA (BLA_0798), UniProt B8DSW1, EC 5.3.1.16
  1-(5-phospho-beta-D-ribosyl)-5-[(5-phospho-beta-D-ribosylamino)methylideneamino]imidazole-4-carboxamide = 5-[(5-phospho-1-deoxy-D-ribulos-1-ylimino)methylamino]-1-(5-phospho-beta-D-ribosyl)imidazole-4-carboxamide [RHEA:15469]
  Location: Cytoplasm
  Evidence for the pathway: by sequence model
Step 5 of 9: Imidazole glycerol phosphate synthase subunit HisF, gene hisF (BLA_1304), UniProt B8DUB2, EC 4.3.2.10
  5-[(5-phospho-1-deoxy-D-ribulos-1-ylimino)methylamino]-1-(5-phospho-beta-D-ribosyl)imidazole-4-carboxamide + L-glutamine = D-erythro-1-(imidazol-4-yl)glycerol 3-phosphate + 5-amino-1-(5-phospho-beta-D-ribosyl)imidazole-4-carboxamide + L-glutamate + H(+) [RHEA:24793]
  Location: Cytoplasm
  Function: IGPS catalyzes the conversion of PRFAR and glutamine to IGP, AICAR and glutamate. The HisF subunit catalyzes the cyclization activity that produces IGP and AICAR from PRFAR using the ammonia provided by the HisH subunit.
  Evidence for the pathway: by sequence model
Step 6 of 9: Imidazoleglycerol-phosphate dehydratase, gene hisB (BLA_0801), UniProt B8DSW4, EC 4.2.1.19
  D-erythro-1-(imidazol-4-yl)glycerol 3-phosphate = 3-(imidazol-4-yl)-2-oxopropyl phosphate + H2O [RHEA:11040]
  Location: Cytoplasm
  Evidence for the pathway: by sequence model

Pathway: L-histidine biosynthesis (amino-acid biosynthesis) in Bifidobacterium animalis subsp. lactis (strain AD011).
